RutR regulon
Mesorhizobium loti MAFF303099, RegPrecise 3

Biological process: Pyrimidine utilization
Effector: Uracil
Regulator family: TetR
Regulator locus tag: mlr1634
Regulog: RutR - Rhizobiales
Regulator type: Transcription factor
Regulation mode: repressor
Size: 18 genes in 6 operons
Method: comparative genomics reconstruction; positions are relative to the first gene's start codon

Regulated operons:
- pntD. Site: GCTTTTCCAAAAGGTCAAAA at -165 (score 4.7). Genes: pntD (mlr3148): Predicted nucleoside ABC transporter, substrate-binding protein.
- pntA-pntB-pntC-cdd-deoD-deoA. Site: TTTTGACCAAGCGATAAAAA at -41 (score 5.6). Genes: pntA (mlr3154): Predicted nucleoside ABC transporter, ATP-binding protein; pntB (mlr3155): Predicted nucleoside ABC transporter, permease protein 1; pntC (mlr3157): Predicted nucleoside ABC transporter, permease protein 2; cdd (mlr3158): Cytidine deaminase (EC 3.5.4.5); deoD (mlr3159): Purine nucleoside phosphorylase (EC 2.4.2.1); deoA (mlr3160): Thymidine phosphorylase (EC 2.4.2.4).
- pydX-mll1644-pydA. Site: AATTGACCAATTGATAAAAA at -68 (score 5.8). Genes: pydX (mll1646): Pyridine nucleotide-disulphide oxidoreductase associated with reductive pyrimidine catabolism; mll1644: Predicted methyltransferase; pydA (mll1643): Dihydropyrimidine dehydrogenase [NADP+] (EC 1.3.1.2).
- rutR. Site: TTTTGACCGATTGGACAAAC at -151 (score 5.5). Genes: rutR (mlr1634): Transcriptional regulator RutR of pyrimidine catabolism, TetR family.
- pytM-pytN-pytO-pytQ. Site: ATTTGACCATGTGGACAAAA at -99 (score 5.5). Genes: pytM (mll4178): Predicted pyrimidine ABC transporter, substrate-binding protein; pytN (mll4176): Predicted pyrimidine ABC transporter, ATP-binding protein; pytO (mll4175): Predicted pyrimidine ABC transporter, permease protein 1; pytQ (mll4174): Predicted pyrimidine ABC transporter, permease protein 2.
- praX-pydC-pydB. Site: GTTTGTCCAATCGGTCAAAA at -96 (score 5.3). Genes: praX (mll1632): Omega-amino acid--pyruvate aminotransferase (EC 2.6.1.18); pydC (mll1631): Beta-ureidopropionase (EC 3.5.1.6); pydB (mll1629): Dihydropyrimidinase (EC 3.5.2.2).
